Pathway: 5-phospho-alpha-D-ribose 1-diphosphate biosynthesis
Organism: Staphylococcus aureus (strain MSSA476)

Class: Metabolic intermediate biosynthesis

Sub-pathway: 5-phospho-alpha-D-ribose 1-diphosphate from D-ribose 5-phosphate (route I)
Step 1 of 1: Ribose-phosphate pyrophosphokinase, gene prs (SAS0457), UniProt Q6GBY8, EC 2.7.6.1
  D-ribose 5-phosphate + ATP = 5-phospho-alpha-D-ribose 1-diphosphate + AMP + H(+) [RHEA:15609]
  Cofactors: Mg(2+)
  Location: Cytoplasm
  Evidence for the pathway: by sequence model
